A biochemical reaction

Equation:
FAD + [Protein]-L-threonine <=> [Protein]-FMN-L-Threonine + AMP

Compounds:
* FAD (C00016, C27H33N9O15P2)
* AMP (C00020, C10H14N5O7P)
* [Protein]-L-threonine (C19803, C5H8N2O3R2)
* [Protein]-FMN-L-Threonine (C20730, C22H27N6O11PR2)

Substrate-product pairs:
* FAD / AMP (RC00002)
* [Protein]-L-threonine / [Protein]-FMN-L-Threonine (RC00428)

This reaction is FAD:protein riboflavin-5'-phosphate transferase.
KEGG reaction R10613

Enzymes:
* FAD:protein FMN transferase (EC 2.7.1.180)

Cross-references:
* RHEA: 36850
